mini-ykkC regulon
Burkholderia vietnamiensis G4, RegPrecise 3

Biological process: Multidrug resistance
Regulator family: RF01068
Regulog: mini-ykkC - Burkholderia
Regulator type: RNA regulatory element
Size: 1 genes in 1 operons
Method: comparative genomics reconstruction; positions are relative to the first gene's start codon

Regulated operons:
Operon ykkC
  Element: CGCCCGGGGACGGCC... at -68 (score 39.2)
  ykkC (Bcep1808_2367): Quaternary ammonium compound-resistance protein sugE
